Pathway figure: PD-L1 promotes tumor growth and progression by activating WIP and Beta-catenin signaling pathways and predicts poor prognosis in lung cancer
Paper: PD-L1 promotes tumor growth and progression by activating WIP and β-catenin signaling pathways and predicts poor prognosis in lung cancer. Wendan Yu, et al. Cell Death Dis. 2020 Jul;11(7):506. PMC7338457, Fig. 8
Text mining of the figure suggests these Homo sapiens genes: PDK1, PDK2, MTOR, CTNNB1, RPS6

Caption: PD-L1 promotes p-S6 expression through PI3K/AKT/mTOR pathway, and also upregulates β-catenin expression by increasing phosphorylation of GSK3β (inactive form Ser9). β-Catenin binds to the WIP promoter and activates its expression in lung cancer cells.
